A drug

Properties:
Formula: C15H18
Exact mass: 198.1409
Mol weight: 198.30

Efficacy:
Anti-inflammatory

Class:
Anti-inflammatory
DG01504  Nonsteroidal anti-inflammatory drug (NSAID)
Gastrointestinal agent
DG01975  Agents for peptic ulcer

The drug described above: 1,4-Dimethyl-7-isopropylazulene (JAN)
KEGG drug D01037
Also called: Guaiazulene; Azunol (TN)

Classification:
Anatomical Therapeutic Chemical (ATC) classification > S SENSORY ORGANS > S01 OPHTHALMOLOGICALS > S01X OTHER OPHTHALMOLOGICALS > S01XA Other ophthalmologicals > S01XA01 Guaiazulen
Therapeutic category of drugs in Japan > 2  Agents affecting individual organs > 26  Epidermides > 264  Analgesics, anti-itchings, astringents, anti-inflammatory agents > 2649  Others
Classification of Japanese OTC drugs > Agents for  urogenital organs and anus > 30 Hemorrhoid drugs for external use
Risk category of Japanese OTC drugs > Third-class OTC drugs > Inorganic and organic chemicals > 1,4-Dimethyl-7-isopropylazulene
Drug groups > Anti-inflammatory > DG01504  Nonsteroidal anti-inflammatory drug (NSAID) > DG01149  Guaiazulen
Drug groups > Gastrointestinal agent > DG01975  Agents for peptic ulcer > DG01149  Guaiazulen
Drug classes > Anti-inflammatory > DG01504  Nonsteroidal anti-inflammatory drug (NSAID)

Comment:
Same as: C09675
Therapeutic category: 2649
ATC code: S01XA01
Chemical structure group: DG01149
Product (DG01149): D01037<JP> D02706<JP>

Cross-references:
CAS: 489-84-9
PubChem: 7848100
LigandBox: D01037
NIKKAJI: J11.635A
